Hereditary macular coloboma
Organism: Homo sapiens
Source: DisGeNet, disease

Members (5):
1. ABCB6, FZD5, NMNAT1, PAX6, SALL2